A biosynthetic gene cluster
Organism: Streptomyces flaveolus (NCBI taxon 67297)
Biosynthetic class: NRPS, Type I; PKS
Locus: FJ809786.1
Annotation: completeness unknown, quality questionable.

Genes, in cluster order
ACY06266.1 (398 aa, + strand): cytochrome P450 monooxygenase. predicted role: biosynthetic, additional; domains p450
ACY06267.1 (402 aa, + strand): hypothetical protein
ACY06268.1 (91 aa, + strand): acyl carrier protein. predicted role: biosynthetic, additional; domain order PP-binding
ACY06269.1 (550 aa, + strand): CoA ligase. predicted role: biosynthetic, additional; domain order CAL_domain
ACY06270.1 (289 aa, + strand): methyltransferase. predicted role: biosynthetic, additional; domains PCMT
ACY06271.1 (382 aa, + strand): putative p450 monooxygenase. predicted role: biosynthetic, additional; domains p450
ACY06272.1 (219 aa, + strand): deoxyadenosine kinase
ACY06273.1 (332 aa, - strand): dehydrogenase. predicted role: biosynthetic, additional; domain order PKS_ER
ACY06274.1 (291 aa, + strand): LysR family regulator. predicted role: regulatory
ACY06275.1 (112 aa, + strand): putative protein kinase
ACY06276.1 (261 aa, + strand): hypothetical protein
ACY06277.1 (304 aa, - strand): hypothetical protein. predicted role: other
ACY06278.1 (210 aa, + strand): TetR-like family regulator. predicted role: regulatory
ACY06279.1 (88 aa, + strand): transglycosylase-associated protein
ACY06280.1 (146 aa, - strand): Ser/Arg-related nuclear matrix-like protein
ACY06281.1 (155 aa, + strand): chimeric AFGP/trypsinogen-like serine protease precursor
sfaA (ACY06282.1; 276 aa, + strand): tyrosine 3-monooxygenase
sfaB (ACY06283.1; 446 aa, + strand): L-lysine 6-monooxygenase. predicted role: biosynthetic, additional; domains Orn_monoox, Pyr_redox_2
sfaC (ACY06284.1; 231 aa, + strand): negative transcriptional regulator. predicted role: biosynthetic, additional; domains KtzT
sfaD (ACY06285.1; 3609 aa, + strand): non-ribosomal peptide synthetase. predicted role: biosynthetic; domain order Condensation_LCL - AMP-binding - PCP - Condensation_LCL - AMP-binding - PCP - Condensation_LCL - AMP-binding - PCP - Condensation_LCL
sfaE (ACY06286.1; 2217 aa, + strand): polyketide synthase. predicted role: biosynthetic; domain order PKS_PP - PKS_KS(Modular-KS) - PKS_AT - PKS_DH - PKS_ER - PKS_KR - ACP - PKS_Docking_Cterm
sfaF (ACY06287.1; 4206 aa, + strand): type I polyketide synthase. predicted role: biosynthetic; domain order PKS_Docking_Nterm - PKS_KS(Modular-KS) - PKS_AT - PKS_PP - PKS_KS(Modular-KS) - PKS_AT - PKS_DH - PKS_KR - PKS_PP - PKS_KS(Modular-KS) - PKS_AT - PKS_KR - PKS_PP - PKS_Docking_Cterm
sfaG (ACY06288.1; 3628 aa, + strand): type I polyketide synthase. predicted role: biosynthetic; domain order PKS_Docking_Nterm - PKS_KS(Modular-KS) - PKS_AT - PKS_KR - ACP - PKS_KS(Modular-KS) - PKS_AT - PKS_DH - PKS_ER - PKS_KR - ACP - PKS_Docking_Cterm
sfaH (ACY06289.1; 8301 aa, + strand): type I polyketide synthase. predicted role: biosynthetic; domain order PKS_KS(Modular-KS) - PKS_AT - PKS_DH - PKS_KR - ACP - PKS_KS(Modular-KS) - PKS_AT - PKS_DH - PKS_KR - ACP - PKS_KS(Modular-KS) - PKS_AT - PKS_KR - ACP - PKS_KS(Modular-KS) - PKS_AT - PKS_DH - PKS_KR - ACP - PKS_KS(Modular-KS) - PKS_AT - PKS_DH - PKS_KR - PKS_PP
sfaI (ACY06290.1; 3405 aa, + strand): type I polyketide synthase. predicted role: biosynthetic; domain order PKS_Docking_Nterm - PKS_KS(Modular-KS) - PKS_AT - PKS_KR - PKS_PP - PKS_KS(Modular-KS) - PKS_AT - PKS_DH - PKS_KR - PKS_PP
sfaJ (ACY06291.1; 388 aa, + strand): zinc-binding dehydrogenase. predicted role: biosynthetic, additional
sfaK (ACY06292.1; 1515 aa, + strand): modular polyketide synthase. predicted role: biosynthetic; domain order PKS_KS(Trans-AT-KS) - PKS_AT - PP-binding - PKS_KR
sfaL (ACY06293.1; 425 aa, + strand): acyltransferase. predicted role: biosynthetic, additional; domain order PKS_AT
sfaM (ACY06294.1; 239 aa, + strand): short-chain dehydrogenase/reductase. predicted role: biosynthetic, additional; domain order PKS_KR
sfaN (ACY06295.1; 340 aa, + strand): 3-oxoacyl-(acyl-carrier-protein) synthase III. predicted role: biosynthetic; domains ksIII
sfaO (ACY06296.1; 134 aa, + strand): acyl carrier protein. predicted role: biosynthetic, additional; domain order ACP
sfaP (ACY06297.1; 616 aa, + strand): asparagine synthase. predicted role: biosynthetic, additional; domains GATase_7, Asn_synthase
sfaQ (ACY06298.1; 259 aa, + strand): thioesterase. predicted role: biosynthetic, additional; domain order Thioesterase
sfaR (ACY06299.1; 453 aa, + strand): crotonyl CoA reductase. predicted role: biosynthetic, additional; domain order PKS_ER
sfaS (ACY06300.1; 71 aa, + strand): putative MbtH family protein. predicted role: biosynthetic, additional
sfaT (ACY06301.1; 178 aa, + strand): hypothetical protein
ACY06302.1 (152 aa, - strand): hypothetical protein
ACY06303.1 (144 aa, + strand): hypothetical protein
ACY06304.1 (177 aa, + strand): transposase. predicted role: other
ACY06305.1 (86 aa, + strand): transposase
ACY06307.1 (242 aa, + strand): hypothetical protein
ACY06306.1 (221 aa, - strand): TetR-family transcriptional regulator. predicted role: regulatory
ACY06308.1 (507 aa, + strand): FAD-dependent monooxygenase. predicted role: biosynthetic, additional
ACY06309.1 (166 aa, + strand): putative endoribonuclease

Assembly line
Modules named Unk have no recorded position, so they may be out of order or listed twice.
Module Unk01 on sfaD (NRPS type1): adenylation selecting valine [Structure-based inference; Sequence-based prediction]
Module Unk02 on sfaD (NRPS type1): adenylation selecting meta-tyrosine [Feeding study; Knock-out studies; Structure-based inference]
Module Unk03 on sfaD (NRPS type1): adenylation selecting 3S-carboxypiperazine [Structure-based inference; Sequence-based prediction]

References: PMID 21416665

This cluster makes sanglifehrin A (MIBiG BGC0001042).

Compounds
sanglifehrin A: C60H91N5O13, 1089.6613 Da; SMILES CC[C@H]1C[C@H](C)[C@@]2(NC1=O)O[C@@H](C[C@H](O)[C@@H](C)CC\C=C\C=C(/C)[C@@H]1C\C=C\C=C\[C@H](O)[C@H](C)[C@@H](O)[C@@H](CCC(C)=O)C(=O)N[C@@H](C(C)C)C(=O)N[C@@H](CC3=CC(O)=CC=C3)C(=O)N3CCC[C@H](N3)C(=O)O1)[C@H](C)[C@H](O)[C@@H]2C; bioactivity: antiviral, immunosuppressive; database ids npatlas:NPA014131, pubchem:5388925